Dopamine biosynthesis and degradation and the genes coding key enzymes
Systems genomics evaluation of the SH-SY5Y neuroblastoma cell line as a model for Parkinson’s disease. Abhimanyu Krishna, et al. BMC Genomics. 2014;15(1):1154. PMC4367834, F5

Dopamine biosynthesis and degradation and the genes coding key enzymes. This metabolic pathway is a modified version of a figure from Meiser et al. []. In addition to the enzymes involved, the genes coding for those enzymes have been added using the HumanCyc []. The mutations in SH-SY5Y affecting enzyme-encoding genes have been annotated only if they were rare protein-altering SNVs or indels, CNVs, or SVs.

Automatic matches of the figure's words to Homo sapiens gene names (unchecked): DDC, PAH, TH, MAOA, MAOB, COMT, ALDH3A2, DBH, PNMT, AKR1B1, AR, SULT1A3
